Polyol metabolism: steps and enzymes across species

Class: Polyol metabolism. Curated in 1 organisms.

Members:
- scyllo-inositol 2-dehydrogenase (NAD(+)) (EC 1.1.1.370), 1 protein: scyllo-inositol + NAD(+) = scyllo-inosose + NADH + H(+)
